A mathematical model


Rules and equations
- d(vs)/dt = ((-gls) * (vs - vl) - gna * minfs(vs)^2 * hs * (vs - vna) - gkdr * ns * (vs - vk) - gkatp * natp * poatp * (vs - vk) + gc / pp * (vd - vs) + ip0 / pp) / cm
- d(vd)/dt = ((-gld) * (vd - vl) - icad - gkahp * qd * (vd - vk) - gkc * cd * chid * (vd - vk) - gkatp * natp * poatp * (vd - vk) + gc * (vs - vd) / (1 - pp)) / cm
- d(cad)/dt = (-0.13) * icad - 0.075 * cad
- d(hs)/dt = alphahs(vs) - (alphahs(vs) + betahs(vs)) * hs
- d(ns)/dt = alphans(vs) - (alphans(vs) + betans(vs)) * ns
- d(sd)/dt = alphasd(vd) - (alphasd(vd) + betasd(vd)) * sd
- d(cd)/dt = alphacd(vd) - (alphacd(vd) + betacd(vd)) * cd
- d(qd)/dt = alphaqd - (alphaqd + betaqd) * qd
- gkc = {t < tstim if init_gkca; otherwise final_gkca}
- gna = {t < tstim if init_gna; otherwise final_gna}
- icad = gca * sd * sd * (vd - vca)
- alphaqd = min(2e-05 * cad, 0.01)
- betaqd = 0.001
- chid = min(cad / 250, 1)
- poatp = 0.8 / (1 + (iatp / 0.023)^2)
- ica = icad
- gkq = gkahp * qd
- ikca = gkc * cd * chid * (vd - vk)
- ina = gna * minfs(vs)^2 * hs * (vs - vna)
- ikatp = gkatp * natp * poatp * (vs - vk)
- t = time

Functions
- max(x, y) = {x if x > y; otherwise y}
- min(x, y) = {x if x < y; otherwise y}
- heav(x) = {0 if x < 0; 0.5 if x = 0; 1 if x > 0}
- mod(x, y) = {x - y * ceiling(x / y) if x < 0 xor y < 0; otherwise x - y * floor(x / y)}
- alphams(v) = 0.32 * (-46.9 - v) / (exp((-46.9 - v) / 4) - 1)
- betams(v) = 0.28 * (v + 19.9) / (exp((v + 19.9) / 5) - 1)
- minfs(v) = alphams(v) / (alphams(v) + betams(v))
- alphans(v) = 0.016 * (-24.9 - v) / (exp((-24.9 - v) / 5) - 1)
- betans(v) = 0.25 * exp(-1 - 0.025 * v)
- alphahs(v) = 0.128 * exp((-43 - v) / 18)
- betahs(v) = 4 / (1 + exp((-20 - v) / 5))
- alphasd(v) = 1.6 / (1 + exp((-0.072) * (v - 5)))
- betasd(v) = 0.02 * (v + 8.9) / (exp((v + 8.9) / 5) - 1)
- alphacd(v) = (1 - heav(v + 10)) * exp((v + 50) / 11 - (v + 53.5) / 27) / 18.975 + heav(v + 10) * 2 * exp((-53.5 - v) / 27)
- betacd(v) = (1 - heav(v + 10)) * (2 * exp((-53.5 - v) / 27) - alphacd(v))

Parameters
vs = -60; vd = -60; ip0 = 0.75; gls = 0.1; gld = 0.1; gkdr = 15; gca = 1; gkahp = 0.8; init_gkca = 20; final_gkca = 40; init_gna = 18; final_gna = 17
vna = 60; vca = 80; vk = -75; vl = -60; vsyn = 0; gc = 2.1; pp = 0.5; cm = 3; alphac = 2; betac = 0.1; tstim = 8000; n = 500
gkatp = 0; iatp = 0.1; natp = 50; cad = 0; hs = 0; ns = 0; sd = 0; cd = 0; qd = 0

Initial assignments
- gkatp = 0.0236 * 4^0.24

This is Neuron_ZNS.ode (SBML model, repository matthiaskoenig/sbmlutils).



XPP model
This model was converted from XPP ode format to SBML using sbmlutils-0.1.5a6.
# Adoped from Pinsky-Rinzel CA3 pyramidal cell model # Pinsky and Rinzel, J Comput Neurosci 1994;1:39-60. # K(ATP) channel was inserted into the model. # Parameters for K(ATP) channels are from Koyto model # Matsuoka et al. Prog Biophys Mol Biol 2004;85:279-299. # Simulation results were mimicked by the data from H19-7 cells. # Simulation of zonisamide (ZNS) effect on CA3 pyramidal cells # Implemented by Drs. Sheng-Nan Wu and Chin-Wei Huang
# initial conditions init Vs=-60 Vd=-60
# Parameter values par ip0=0.75 par gLs=0.1 gLd=0.1 gKdr=15 gCa=1 gKahp=0.8
# Parameter values: simulate ZNS effect final_gNa=17 final_gKCa=40, par init_gKCa=20 final_gKCa=40 par init_gNa=18 final_gNa=17 par VNa=60 VCa=80 VK=-75 VL=-60 Vsyn=0 par gc=2.1 pp=0.5 Cm=3 par alphac=2 betac=0.1 par tstim=8.0e3 n=500 par gkatp=0.0236*(4^0.24) par iatp=0.1 par natp=50 gKC=if(t<tstim)then(init_gKCa)else(final_gKCa) gNa=if(t<tstim)then(init_gNa)else(final_gNa)
# Output cols are t, ODEs, AUXs in order, here: # t versus vd cad hs ns sd cd qd gqk gkc Vs'=(-gLs*(Vs-VL)-gNa*(Minfs(Vs)^2)*hs*(Vs-VNa)-gKdr*ns*(Vs-VK)-gkatp*natp*poatp*(Vs-VK)+(gc/pp)*(Vd-Vs)+Ip0/pp)/Cm Vd'=(-gLd*(Vd-VL)-ICad-gKahp*qd*(Vd-VK)-gKC*cd*chid*(Vd-VK)-gkatp*natp*poatp*(Vd-VK)+(gc*(Vs-Vd))/(1.0-pp))/Cm Cad'= -0.13*ICad-0.075*Cad hs'= alphahs(Vs)-(alphahs(Vs)+betahs(Vs))*hs ns'= alphans(Vs)-(alphans(Vs)+betans(Vs))*ns sd'= alphasd(Vd)-(alphasd(Vd)+betasd(Vd))*sd cd'= alphacd(Vd)-(alphacd(Vd)+betacd(Vd))*cd qd'= alphaqd-(alphaqd+betaqd)*qd
# Pyramidal cell functions ICad = gCa*sd*sd*(Vd-VCa) alphams(v) = 0.32*(-46.9-v)/(exp((-46.9-v)/4.0)-1.0) betams(v) = 0.28*(v+19.9)/(exp((v+19.9)/5.0)-1.0) Minfs(v) = alphams(v)/(alphams(v)+betams(v)) alphans(v) = 0.016*(-24.9-v)/(exp((-24.9-v)/5.0)-1.0) betans(v) = 0.25*exp(-1.0-0.025*v) alphahs(v) = 0.128*exp((-43.0-v)/18.0) betahs(v) = 4.0/(1.0+exp((-20.0-v)/5.0)) alphasd(v) = 1.6/(1.0+exp(-0.072*(v-5.0))) betasd(v) = 0.02*(v+8.9)/(exp((v+8.9)/5.0)-1.0) alphacd(v) = (1.0-heav(v+10.0))*exp((v+50.0)/11-(v+53.5)/27)/18.975+heav(v+10.0)*2.0*exp((-53.5-v)/27.0) betacd(v) = (1.0-heav(v+10.0))*(2.0*exp((-53.5-v)/27.0)-alphacd(v)) alphaqd = min(0.00002*Cad,0.01) betaqd = 0.001 chid = min(Cad/250.0,1.0)
# Level of intracellular ATP concentration poatp = 0.8/(1+(iatp/0.023)^2)
# auxiliary equationns aux Ica=ICad aux gkq = gKahp*qd aux ikca = gKC*cd*chid*(Vd-VK) aux ina = gNa*(Minfs(Vs)^2)*hs*(Vs-VNa) aux ikatp = gkatp*natp*poatp*(Vs-VK)
# integrator params @ maxstor=1600000,total=2.0e4,bound=10000,xlo=0,xhi=2.0e4,ylo=-90,yhi=40 @ meth=cvode,atol=0.0001,toler=0.0001,dt=0.05
done
This file has been produced by sbmlutils.
Copyright © 2017 Matthias Koenig
Redistribution and use of any part of this model, with or without modification, are permitted provided that the following conditions are met:
Redistributions of this SBML file must retain the above copyright notice, this list of conditions and the following disclaimer.
Redistributions in a different form must reproduce the above copyright notice, this list of conditions and the following disclaimer in the documentation and/or other materials provided with the distribution.